MNXR113061: (R)-piperazine-2-carboxamide amidohydrolase

Reaction: (R)-piperazine-2-carboxylate + NH4(+) = (R)-piperazine-2-carboxamide + H2O
Mass and charge balanced.
Compounds:
- (R)-piperazine-2-carboxylate (MNXM3130; chebi:58917), C5H10N2O2, charge 0, SMILES O=C([O-])[C@H]1CNCC[NH2+]1
- NH4(+) (MNXM729302; chebi:28938), H4N, charge 1, SMILES [H][N+]([H])([H])[H]
- (R)-piperazine-2-carboxamide (MNXM4931; chebi:58916), C5H12N3O, charge 1, SMILES NC(=O)[C@H]1C[NH2+]CCN1
- H2O (WATER; mnx:WATER), H2O, charge 0, SMILES [H]O[H]
EC numbers: 3.5.1.100 ((R)-amidase)

The same reaction in each source database:
- KEGG R09647 ((R)-piperazine-2-carboxamide amidohydrolase): (R)-Piperazine-2-carboxamide + H2O <=> (R)-Piperazine-2-carboxylate + Ammonia
- MetaCyc RXN-10759 ((R)-piperazine-2-carboxamide amidohydrolase): (R)-piperazine-2-carboxamide + H2O => (R)-piperazine-2-carboxylate + ammonium
- Rhea 26542: (R)-piperazine-2-carboxamide + H2O = (R)-piperazine-2-carboxylate + NH4(+)
- ModelSEED rxn16490 ((R)-piperazine-2-carboxamide amidohydrolase; R09647): H2O + (R)-Piperazine-2-carboxamide = NH3 + (R)-Piperazine-2-carboxylic acid
- ModelSEED rxn21105 ((R)-amidase; (R)-piperazine-2-carboxamide amidohydrolase; R-amidase; R-stereospecific amidase; RXN-10759.c): H2O + CPD-11633 = NH3 + (R)-Piperazine-2-carboxylic acid
- ModelSEED rxn47361 ((R)-piperazine-2-carboxamide amidohydrolase): H2O + (R)-Piperazine-2-carboxamide = NH4+ + (R)-Piperazine-2-carboxylic acid
